# Doxazosin Predicted Metabolism Pathway (SMP0174701)

Organism: Homo sapiens
Category: Metabolite Pathway / Metabolic

## Summary
Metabolites of Doxazosin are predicted with biotransformer.

## Proteins
Cytochrome P450 3A4 (CYP3A4, P08684)

## Compounds and other labels in the diagram
Doxazosin; Liver

## References
PMID 35536252, PMID 11181494, PMID 3460094, PMID 3267210